Agmatine biosynthesis in Klebsiella variicola (strain 342) (Klebsiella pneumoniae)

Class: Amine and polyamine biosynthesis

Sub-pathway: agmatine from L-arginine
Step 1 of 1: Biosynthetic arginine decarboxylase, gene speA (KPK_0737), UniProt B5XUB1, EC 4.1.1.19
  L-arginine + H(+) = agmatine + CO2 [RHEA:17641]
  Cofactors: Mg(2+), pyridoxal 5'-phosphate
  Function: Catalyzes the biosynthesis of agmatine from arginine.
  Evidence for the pathway: by sequence model
